# Benzoxazinoid biosynthesis
KEGG reference pathway map00402
Class: Metabolism > Biosynthesis of other secondary metabolites

Benzoxazinoids (hydroxamic acids) are plant secondary metabolites that serve as important factors for host resistance against microbial pathogens and insects and for allelopathic effects. They are found in grass family and some eudicot families. The predominant benzoxazinoids are DIBOA and its 7-methoxy derivative DIMBOA, which are stored as glucosides in vacuoles. In maize, benzoxazinoid biosynthesis branches off from tryptophan biosynthesis at indole-3-glycerol phosphate, which is converted to indole by indole-3-glycerol phosphate lyase, BX1. Subsequently four cytochrome P450 monooxygenases (BX2-BX5) catalyze the introduction of four oxygen atoms into the indole moiety, yielding DIBOA. After glucosylation by UDP-glucosyltransferase (BX8/BX9), the glucoside is further modified by hydroxylation and O-methylation at C-7 to form DIMBOA-glucoside.

## Reactions
* Indoleglycerol phosphate => Indole. Reaction R02340: Indoleglycerol phosphate <=> Indole + D-Glyceraldehyde 3-phosphate [EC 4.1.2.8, 4.2.1.20]. Catalysed by indole-3-glycerol-phosphate lyase (BX1, IGL, K13222).
* Indole => Indolin-2-one. Reaction R07403: Indole + [Reduced NADPH---hemoprotein reductase] + Oxygen <=> Indolin-2-one + [Oxidized NADPH---hemoprotein reductase] + H2O [EC 1.14.14.153]. Catalysed by indole-2-monooxygenase (BX2, CYP71C4, K13223).
* Indolin-2-one => 3-Hydroxyindolin-2-one. Reaction R07421: Indolin-2-one + [Reduced NADPH---hemoprotein reductase] + Oxygen <=> 3-Hydroxyindolin-2-one + [Oxidized NADPH---hemoprotein reductase] + H2O [EC 1.14.14.157]. Catalysed by indolin-2-one monooxygenase (BX3, CYP71C2, K13224).
* 3-Hydroxyindolin-2-one => HBOA. Reaction R07422: 3-Hydroxyindolin-2-one + [Reduced NADPH---hemoprotein reductase] + Oxygen <=> HBOA + [Oxidized NADPH---hemoprotein reductase] + H2O [EC 1.14.14.109]. Catalysed by 3-hydroxyindolin-2-one monooxygenase (BX4, CYP71C1, K13225).
* HBOA => DIBOA. Reaction R07423: HBOA + [Reduced NADPH---hemoprotein reductase] + Oxygen <=> DIBOA + [Oxidized NADPH---hemoprotein reductase] + H2O [EC 1.14.14.110]. Catalysed by 2-hydroxy-1,4-benzoxazin-3-one monooxygenase (BX5, CYP71C3, K13226).
* DIBOA => DIBOA-glucoside. Reaction R07426: UDP-glucose + DIBOA <=> UDP + DIBOA-glucoside [EC 2.4.1.202]. Catalysed by UDP-glucosyltransferase BX8/BX9 (BX8_9, K13227).
* DIBOA-glucoside => TRIBOA-glucoside. Reaction R08972: DIBOA-glucoside + 2-Oxoglutarate + Oxygen <=> TRIBOA-glucoside + Succinate + CO2 [EC 1.14.11.59]. Catalysed by 2,4-dihydroxy-1,4-benzoxazin-3-one-glucoside dioxygenase (BX6, K13229).
* TRIBOA-glucoside => DIMBOA-glucoside. Reaction R08973: S-Adenosyl-L-methionine + TRIBOA-glucoside <=> S-Adenosyl-L-homocysteine + DIMBOA-glucoside [EC 2.1.1.241]. Catalysed by 2,4,7-trihydroxy-1,4-benzoxazin-3-one-glucoside 7-O-methyltransferase (BX7, K13230).

## Related pathways
* Phenylalanine, tyrosine and tryptophan biosynthesis (map00400)

## References
* Frey M et al. An herbivore elicitor activates the gene for indole emission in maize. Proc Natl Acad Sci U S A 97:14801-6 (2000) doi:10.1073/pnas.260499897
* Gierl A and Frey M. Evolution of benzoxazinone biosynthesis and indole production in maize. Planta 213:493-8 (2001) doi:10.1007/s004250100594
* Nomura T et al. Three genomes differentially contribute to the biosynthesis of benzoxazinones in hexaploid wheat. Proc Natl Acad Sci U S A 102:16490-5 (2005) doi:10.1073/pnas.0505156102
* Frey M et al. Analysis of a chemical plant defense mechanism in grasses. Science 277:696-9 (1997) PMID:9235894
* Frey M et al. A 2-oxoglutarate-dependent dioxygenase is integrated in DIMBOA-biosynthesis. Phytochemistry 62:371-6 (2003) doi:10.1016/S0031-9422(02)00556-3
* von Rad U et al. Two glucosyltransferases are involved in detoxification of benzoxazinoids in maize. Plant J 28:633-42 (2001) doi:10.1046/j.1365-313x.2001.01161.x
* Bailey BA and Larson RL. Hydroxamic Acid glucosyltransferases from maize seedlings. Plant Physiol 90:1071-6 (1989) doi:10.1104/pp.90.3.1071
* Jonczyk R et al. Elucidation of the final reactions of DIMBOA-glucoside biosynthesis in maize: characterization of Bx6 and Bx7. Plant Physiol 146:1053-63 (2008) doi:10.1104/pp.107.111237
* Frey M et al. Benzoxazinoid biosynthesis, a model for evolution of secondary metabolic pathways in plants. Phytochemistry 70:1645-51 (2009) doi:10.1016/j.phytochem.2009.05.012
* PubMed ids linked to this entry: 11106389, 11556781, 11851909, 12620350, 16260753, 16666853, 18192444, 19577780, 9235894
